Pathway: retinol metabolism
Organism: Pan troglodytes (Chimpanzee)

Class: Cofactor metabolism

Member: Cytochrome P450 2D6, gene CYP2D6, UniProt Q2XNC8, EC 1.14.14.-
  (5Z,8Z,11Z,14Z)-eicosatetraenoate + reduced [NADPH--hemoprotein reductase] + O2 => (8R,9S)-epoxy-(5Z,11Z,14Z)-eicosatrienoate + oxidized [NADPH--hemoprotein reductase] + H2O + H(+) [RHEA:49884]
  (5Z,8Z,11Z,14Z)-eicosatetraenoate + reduced [NADPH--hemoprotein reductase] + O2 => (11R,12S)-epoxy-(5Z,8Z,14Z)-eicosatrienoate + oxidized [NADPH--hemoprotein reductase] + H2O + H(+) [RHEA:49880]
  (5Z,8Z,11Z,14Z)-eicosatetraenoate + reduced [NADPH--hemoprotein reductase] + O2 => (14S,15R)-epoxy-(5Z,8Z,11Z)-eicosatrienoate + oxidized [NADPH--hemoprotein reductase] + H2O + H(+) [RHEA:49856]
  N-(5Z,8Z,11Z,14Z-eicosatetraenoyl)-ethanolamine + reduced [NADPH--hemoprotein reductase] + O2 => N-(8,9-epoxy-5Z,11Z,14Z-eicosatrienoyl)-ethanolamine + oxidized [NADPH--hemoprotein reductase] + H2O + H(+) [RHEA:53140]
  N-(5Z,8Z,11Z,14Z-eicosatetraenoyl)-ethanolamine + reduced [NADPH--hemoprotein reductase] + O2 => N-(11,12-epoxy-5Z,8Z,14Z-eicosatrienoyl)-ethanolamine + oxidized [NADPH--hemoprotein reductase] + H2O + H(+) [RHEA:53144]
  N-(5Z,8Z,11Z,14Z-eicosatetraenoyl)-ethanolamine + reduced [NADPH--hemoprotein reductase] + O2 => N-(14,15-epoxy-5Z,8Z,11Z-eicosatrienoyl)-ethanolamine + oxidized [NADPH--hemoprotein reductase] + H2O + H(+) [RHEA:53148]
  N-(5Z,8Z,11Z,14Z-eicosatetraenoyl)-ethanolamine + reduced [NADPH--hemoprotein reductase] + O2 => N-(20-hydroxy-5Z,8Z,11Z,14Z-eicosatetraenoyl)-ethanolamine + oxidized [NADPH--hemoprotein reductase] + H2O + H(+) [RHEA:53152]
  (5Z,8Z,11Z,14Z,17Z)-eicosapentaenoate + reduced [NADPH--hemoprotein reductase] + O2 => (17S,18R)-epoxy-(5Z,8Z,11Z,14Z)-eicosatetraenoate + oxidized [NADPH--hemoprotein reductase] + H2O + H(+) [RHEA:39783]
  (4Z,7Z,10Z,13Z,16Z,19Z)-docosahexaenoate + reduced [NADPH--hemoprotein reductase] + O2 => (19R,20S)-epoxy-(4Z,7Z,10Z,13Z,16Z)-docosapentaenoate + oxidized [NADPH--hemoprotein reductase] + H2O + H(+) [RHEA:52120]
  (4Z,7Z,10Z,13Z,16Z,19Z)-docosahexaenoate + reduced [NADPH--hemoprotein reductase] + O2 => (19S,20R)-epoxy-(4Z,7Z,10Z,13Z,16Z)-docosapentaenoate + oxidized [NADPH--hemoprotein reductase] + H2O + H(+) [RHEA:52124]
  cholesterol + reduced [NADPH--hemoprotein reductase] + O2 => 25-hydroxycholesterol + oxidized [NADPH--hemoprotein reductase] + H2O + H(+) [RHEA:50256]
  all-trans-retinol + reduced [NADPH--hemoprotein reductase] + O2 => all-trans-retinal + oxidized [NADPH--hemoprotein reductase] + 2 H2O + H(+) [RHEA:42092]
  Cofactors: heme
  Location: Endoplasmic reticulum membrane; Peripheral membrane protein. Microsome membrane; Peripheral membrane protein
  Evidence for the pathway: by similarity
